RHEA:11092: glycerol-3-phosphate dehydrogenase (NAD(+)) (part 3 of 4)

- Malacoplasma penetrans (strain HF-2) (Mycoplasma penetrans): gpsA, Glycerol-3-phosphate dehydrogenase [NAD(P)+] (Q8EWH5; physiological direction right-to-left; by sequence model)
- Mannheimia succiniciproducens (strain KCTC 0769BP / MBEL55E): gpsA, Glycerol-3-phosphate dehydrogenase [NAD(P)+] (Q65QE0; physiological direction right-to-left; by sequence model)
- Maricaulis maris (strain MCS10) (Caulobacter maris): gpsA, Glycerol-3-phosphate dehydrogenase [NAD(P)+] (Q0ATQ3; physiological direction right-to-left; by sequence model)
- Maridesulfovibrio salexigens (strain ATCC 14822 / DSM 2638 / NCIMB 8403 / VKM B-1763) (Desulfovibrio salexigens): gpsA, Glycerol-3-phosphate dehydrogenase [NAD(P)+] (C6BYZ0; physiological direction right-to-left; by sequence model)
- Mesoplasma florum (strain ATCC 33453 / NBRC 100688 / NCTC 11704 / L1) (Acholeplasma florum): gpsA, Glycerol-3-phosphate dehydrogenase [NAD(P)+] (Q6F1R6; physiological direction right-to-left; by sequence model)
- Mesorhizobium japonicum (strain LMG 29417 / CECT 9101 / MAFF 303099) (Mesorhizobium loti (strain MAFF 303099)): gpsA, Glycerol-3-phosphate dehydrogenase [NAD(P)+] (P58142; physiological direction right-to-left; by sequence model)
- Methanothermobacter thermautotrophicus (strain ATCC 29096 / DSM 1053 / JCM 10044 / NBRC 100330 / Delta H) (Methanobacterium thermoautotrophicum): gpsA, Glycerol-3-phosphate dehydrogenase [NAD(P)+] (O26468; physiological direction right-to-left; by sequence model)
- Methylibium petroleiphilum (strain ATCC BAA-1232 / LMG 22953 / PM1): gpsA, Glycerol-3-phosphate dehydrogenase [NAD(P)+] (A2SDP0; physiological direction right-to-left; by sequence model)
- Methylobacillus flagellatus (strain ATCC 51484 / DSM 6875 / VKM B-1610 / KT): gpsA, Glycerol-3-phosphate dehydrogenase [NAD(P)+] (Q1GZ87; physiological direction right-to-left; by sequence model)
- Methylobacterium radiotolerans (strain ATCC 27329 / DSM 1819 / JCM 2831 / NBRC 15690 / NCIMB 10815 / 0-1): gpsA, Glycerol-3-phosphate dehydrogenase [NAD(P)+] (B1M7L6; physiological direction right-to-left; by sequence model)
- Methylococcus capsulatus (strain ATCC 33009 / NCIMB 11132 / Bath): gpsA, Glycerol-3-phosphate dehydrogenase [NAD(P)+] (Q604K1; physiological direction right-to-left; by sequence model)
- Moorella thermoacetica (strain ATCC 39073 / JCM 9320): gpsA, Glycerol-3-phosphate dehydrogenase [NAD(P)+] (Q2RIV6; physiological direction right-to-left; by sequence model)
- Mus musculus (Mouse): Gpd1, Glycerol-3-phosphate dehydrogenase [NAD(+)], cytoplasmic (P13707; physiological direction left-to-right; by similarity); Gpd1l, Glycerol-3-phosphate dehydrogenase 1-like protein (Q3ULJ0; physiological direction left-to-right; by similarity)
- Mycobacterium avium (strain 104): gpsA, Glycerol-3-phosphate dehydrogenase [NAD(P)+] (A0QLB8; physiological direction right-to-left; by sequence model)
- Mycobacterium bovis (strain ATCC BAA-935 / AF2122/97): gpsA2, Glycerol-3-phosphate dehydrogenase [NAD(P)+] 2 (P59961; physiological direction right-to-left; by sequence model); gpsA1, Glycerol-3-phosphate dehydrogenase [NAD(P)+] 1 (P64189; physiological direction right-to-left; by sequence model)
- Mycobacterium leprae (strain TN): gpsA, Glycerol-3-phosphate dehydrogenase [NAD(P)+] (Q9CBR9; physiological direction right-to-left; by sequence model)
- Mycobacterium tuberculosis (strain ATCC 25618 / H37Rv): gpsA1, Glycerol-3-phosphate dehydrogenase [NAD(P)+] 1 (P9WN75; physiological direction right-to-left; by sequence model); gpsA2, Glycerol-3-phosphate dehydrogenase [NAD(P)+] 2 (P9WN77; physiological direction right-to-left; by sequence model)
- Mycobacterium tuberculosis (strain CDC 1551 / Oshkosh): gpsA1, Glycerol-3-phosphate dehydrogenase [NAD(P)+] 1 (P9WN74; physiological direction right-to-left; by sequence model); gpsA2, Glycerol-3-phosphate dehydrogenase [NAD(P)+] 2 (P9WN76; physiological direction right-to-left; by sequence model)
- Mycolicibacterium paratuberculosis (strain ATCC BAA-968 / K-10) (Mycobacterium paratuberculosis): gpsA1, Glycerol-3-phosphate dehydrogenase [NAD(P)+] 1 (P61743; physiological direction right-to-left; by sequence model); gpsA2, Glycerol-3-phosphate dehydrogenase [NAD(P)+] 2 (P61744; physiological direction right-to-left; by sequence model)
- Mycoplasma mobile (strain ATCC 43663 / 163K / NCTC 11711) (Mesomycoplasma mobile): gpsA, Glycerol-3-phosphate dehydrogenase [NAD(P)+] (Q6KHG2; physiological direction right-to-left; by sequence model)
- Myxococcus xanthus (strain DK1622): gpsA, Glycerol-3-phosphate dehydrogenase [NAD(P)+] (Q1DCL2; physiological direction right-to-left; by sequence model)
- Neisseria gonorrhoeae (strain ATCC 700825 / FA 1090): gpsA, Glycerol-3-phosphate dehydrogenase [NAD(P)+] (Q5F5A8; physiological direction right-to-left; by sequence model)
- Neisseria gonorrhoeae (strain NCCP11945): gpsA, Glycerol-3-phosphate dehydrogenase [NAD(P)+] (B4RQK9; physiological direction right-to-left; by sequence model)
- Neisseria meningitidis serogroup A / serotype 4A (strain DSM 15465 / Z2491): gpsA, Glycerol-3-phosphate dehydrogenase [NAD(P)+] (Q9JWH0; physiological direction right-to-left; by sequence model)
- Neisseria meningitidis serogroup B (strain ATCC BAA-335 / MC58): gpsA, Glycerol-3-phosphate dehydrogenase [NAD(P)+] (Q9JXG6; physiological direction right-to-left; by sequence model)
- Neisseria meningitidis serogroup C (strain 053442): gpsA, Glycerol-3-phosphate dehydrogenase [NAD(P)+] (A9M084; physiological direction right-to-left; by sequence model)
- Neisseria meningitidis serogroup C / serotype 2a (strain ATCC 700532 / DSM 15464 / FAM18): gpsA, Glycerol-3-phosphate dehydrogenase [NAD(P)+] (A1KWD9; physiological direction right-to-left; by sequence model)
- Nitratidesulfovibrio vulgaris (strain ATCC 29579 / DSM 644 / CCUG 34227 / NCIMB 8303 / VKM B-1760 / Hildenborough) (Desulfovibrio vulgaris): gpsA, Glycerol-3-phosphate dehydrogenase [NAD(P)+] (P61739; physiological direction right-to-left; by sequence model)
- Nitratidesulfovibrio vulgaris (strain DP4) (Desulfovibrio vulgaris): gpsA, Glycerol-3-phosphate dehydrogenase [NAD(P)+] (A1V9Y4; physiological direction right-to-left; by sequence model)
- Nitratiruptor sp. (strain SB155-2): gpsA, Glycerol-3-phosphate dehydrogenase [NAD(P)+] (A6Q3B2; physiological direction right-to-left; by sequence model)
- Nitrobacter hamburgensis (strain DSM 10229 / NCIMB 13809 / X14): gpsA, Glycerol-3-phosphate dehydrogenase [NAD(P)+] (Q1QQP7; physiological direction right-to-left; by sequence model)
- Nitrobacter winogradskyi (strain ATCC 25391 / DSM 10237 / CIP 104748 / NCIMB 11846 / Nb-255): gpsA, Glycerol-3-phosphate dehydrogenase [NAD(P)+] (Q3SVF5; physiological direction right-to-left; by sequence model)
- Nitrosococcus oceani (strain ATCC 19707 / BCRC 17464 / JCM 30415 / NCIMB 11848 / C-107): gpsA, Glycerol-3-phosphate dehydrogenase [NAD(P)+] (Q3JF19; physiological direction right-to-left; by sequence model)
- Nitrosomonas europaea (strain ATCC 19718 / CIP 103999 / KCTC 2705 / NBRC 14298): gpsA, Glycerol-3-phosphate dehydrogenase [NAD(P)+] (Q82SU6; physiological direction right-to-left; by sequence model)
- Nitrosomonas eutropha (strain DSM 101675 / C91 / Nm57): gpsA, Glycerol-3-phosphate dehydrogenase [NAD(P)+] (Q0AIA0; physiological direction right-to-left; by sequence model)
- Nitrosospira multiformis (strain ATCC 25196 / NCIMB 11849 / C 71): gpsA, Glycerol-3-phosphate dehydrogenase [NAD(P)+] (Q2Y9Z2; physiological direction right-to-left; by sequence model)
- Nocardia farcinica (strain IFM 10152): gpsA, Glycerol-3-phosphate dehydrogenase [NAD(P)+] (Q5YRY6; physiological direction right-to-left; by sequence model)
- Nostoc sp. (strain PCC 7120 / SAG 25.82 / UTEX 2576): gpsA, Glycerol-3-phosphate dehydrogenase [NAD(P)+] (Q8YWC2; physiological direction right-to-left; by sequence model)
- Novosphingobium aromaticivorans (strain ATCC 700278 / DSM 12444 / CCUG 56034 / CIP 105152 / NBRC 16084 / F199): gpsA, Glycerol-3-phosphate dehydrogenase [NAD(P)+] (Q2G4K3; physiological direction right-to-left; by sequence model)
- Oceanobacillus iheyensis (strain DSM 14371 / CIP 107618 / JCM 11309 / KCTC 3954 / HTE831): gpsA, Glycerol-3-phosphate dehydrogenase [NAD(P)+] (Q8EQA9; physiological direction right-to-left; by sequence model)
- Oleidesulfovibrio alaskensis (strain ATCC BAA-1058 / DSM 17464 / G20) (Desulfovibrio alaskensis): gpsA, Glycerol-3-phosphate dehydrogenase [NAD(P)+] (Q30WH4; physiological direction right-to-left; by sequence model)
- Onion yellows phytoplasma (strain OY-M): gpsA, Glycerol-3-phosphate dehydrogenase [NAD(P)+] (P61745; physiological direction right-to-left; by sequence model)
- Orientia tsutsugamushi (strain Boryong) (Rickettsia tsutsugamushi): gpsA, Glycerol-3-phosphate dehydrogenase [NAD(P)+] (A5CE97; physiological direction right-to-left; by sequence model)
- Orientia tsutsugamushi (strain Ikeda) (Rickettsia tsutsugamushi): gpsA, Glycerol-3-phosphate dehydrogenase [NAD(P)+] (B3CSW2; physiological direction right-to-left; by sequence model)
- Oryctolagus cuniculus (Rabbit): GPD1, Glycerol-3-phosphate dehydrogenase [NAD(+)], cytoplasmic (P08507; physiological direction left-to-right; by similarity)
- Oryza sativa subsp. japonica (Rice): Os05g0495700, Probable glycerol-3-phosphate dehydrogenase [NAD(+)] 3, cytosolic (Q65X70); Os07g0229800, Glycerol-3-phosphate dehydrogenase [NAD(+)], chloroplastic (Q8H2J9); Os01g0939600, Probable glycerol-3-phosphate dehydrogenase [NAD(+)] 1, cytosolic (Q8S0G4); Os01g0801600, Probable glycerol-3-phosphate dehydrogenase [NAD(+)] 2, cytosolic (Q8S2G5)
- Paraburkholderia phymatum (strain DSM 17167 / CIP 108236 / LMG 21445 / STM815) (Burkholderia phymatum): gpsA, Glycerol-3-phosphate dehydrogenase [NAD(P)+] (B2JC99; physiological direction right-to-left; by sequence model)
- Paraburkholderia phytofirmans (strain DSM 17436 / LMG 22146 / PsJN) (Burkholderia phytofirmans): gpsA, Glycerol-3-phosphate dehydrogenase [NAD(P)+] (B2SX19; physiological direction right-to-left; by sequence model)
- Paraburkholderia xenovorans (strain LB400): gpsA, Glycerol-3-phosphate dehydrogenase [NAD(P)+] (Q146B6; physiological direction right-to-left; by sequence model)
- Paracidovorax citrulli (strain AAC00-1) (Acidovorax citrulli): gpsA, Glycerol-3-phosphate dehydrogenase [NAD(P)+] (A1TTW1; physiological direction right-to-left; by sequence model)
- Paracoccus denitrificans (strain Pd 1222): gpsA, Glycerol-3-phosphate dehydrogenase [NAD(P)+] (A1B3J7; physiological direction right-to-left; by sequence model)
- Parafrankia sp. (strain EAN1pec): gpsA, Glycerol-3-phosphate dehydrogenase [NAD(P)+] (A8L577; physiological direction right-to-left; by sequence model)
- Paramagnetospirillum magneticum (strain ATCC 700264 / AMB-1) (Magnetospirillum magneticum): gpsA, Glycerol-3-phosphate dehydrogenase [NAD(P)+] (Q2W015; physiological direction right-to-left; by sequence model)
- Parvibaculum lavamentivorans (strain DS-1 / DSM 13023 / NCIMB 13966): gpsA, Glycerol-3-phosphate dehydrogenase [NAD(P)+] (A7HST0; physiological direction right-to-left; by sequence model)
- Pasteurella multocida (strain Pm70): gpsA, Glycerol-3-phosphate dehydrogenase [NAD(P)+] (Q9CL17; physiological direction right-to-left; by sequence model)
- Paucimonas lemoignei (Pseudomonas lemoignei): gpsA, Glycerol-3-phosphate dehydrogenase [NAD(P)+] (Q59680; physiological direction right-to-left; by sequence model)
- Pectobacterium atrosepticum (strain SCRI 1043 / ATCC BAA-672) (Erwinia carotovora subsp. atroseptica): gpsA, Glycerol-3-phosphate dehydrogenase [NAD(P)+] (Q6DAT0; physiological direction right-to-left; by sequence model)
- Pectobacterium carotovorum subsp. carotovorum (strain PC1): gpsA, Glycerol-3-phosphate dehydrogenase [NAD(P)+] (C6DIA2; physiological direction right-to-left; by sequence model)
- Pediococcus pentosaceus (strain ATCC 25745 / CCUG 21536 / LMG 10740 / 183-1w): gpsA, Glycerol-3-phosphate dehydrogenase [NAD(P)+] (Q03GY3; physiological direction right-to-left; by sequence model)
- Pelodictyon phaeoclathratiforme (strain DSM 5477 / BU-1): gpsA, Glycerol-3-phosphate dehydrogenase [NAD(P)+] (B4SGX6; physiological direction right-to-left; by sequence model)
- Pelotomaculum thermopropionicum (strain DSM 13744 / JCM 10971 / SI): gpsA, Glycerol-3-phosphate dehydrogenase [NAD(P)+] (A5D1U4; physiological direction right-to-left; by sequence model)
- Petrotoga mobilis (strain DSM 10674 / SJ95): gpsA, Glycerol-3-phosphate dehydrogenase [NAD(P)+] (A9BHX5; physiological direction right-to-left; by sequence model)
- Photobacterium profundum (strain SS9): gpsA, Glycerol-3-phosphate dehydrogenase [NAD(P)+] (Q6LVK9; physiological direction right-to-left; by sequence model)
- Photorhabdus laumondii subsp. laumondii (strain DSM 15139 / CIP 105565 / TT01) (Photorhabdus luminescens subsp. laumondii): gpsA, Glycerol-3-phosphate dehydrogenase [NAD(P)+] (Q7MY54; physiological direction right-to-left; by sequence model)
- Phytoplasma australiense: gpsA, Glycerol-3-phosphate dehydrogenase [NAD(P)+] (B1VAP5; physiological direction right-to-left; by sequence model)
- Phytoplasma mali (strain AT): gpsA, Glycerol-3-phosphate dehydrogenase [NAD(P)+] (B3R0E3; physiological direction right-to-left; by sequence model)
- Pichia angusta (Yeast) (Hansenula polymorpha): GPD, Glycerol-3-phosphate dehydrogenase [NAD(+)] (Q7ZA43)
- Polaromonas naphthalenivorans (strain CJ2): gpsA, Glycerol-3-phosphate dehydrogenase [NAD(P)+] (A1VKS0; physiological direction right-to-left; by sequence model)
- Polaromonas sp. (strain JS666 / ATCC BAA-500): gpsA, Glycerol-3-phosphate dehydrogenase [NAD(P)+] (Q12F46; physiological direction right-to-left; by sequence model)
- Polynucleobacter asymbioticus (strain DSM 18221 / CIP 109841 / QLW-P1DMWA-1) (Polynucleobacter necessarius subsp. asymbioticus): gpsA, Glycerol-3-phosphate dehydrogenase [NAD(P)+] (A4T092; physiological direction right-to-left; by sequence model)
- Polynucleobacter necessarius subsp. necessarius (strain STIR1): gpsA, Glycerol-3-phosphate dehydrogenase [NAD(P)+] (B1XS88; physiological direction right-to-left; by sequence model)
- Pongo abelii (Sumatran orangutan) (Pongo pygmaeus abelii): GPD1L, Glycerol-3-phosphate dehydrogenase 1-like protein (Q5R5V3; physiological direction left-to-right; by similarity); GPD1, Glycerol-3-phosphate dehydrogenase [NAD(+)], cytoplasmic (Q5RCE0; physiological direction left-to-right; by similarity)
- Prosthecochloris aestuarii (strain DSM 271 / SK 413): gpsA, Glycerol-3-phosphate dehydrogenase [NAD(P)+] (B4S674; physiological direction right-to-left; by sequence model)
- Protochlamydia amoebophila (strain UWE25): gpsA, Glycerol-3-phosphate dehydrogenase [NAD(P)+] (Q6MF42; physiological direction right-to-left; by sequence model)
- Pseudoalteromonas translucida (strain TAC 125): gpsA, Glycerol-3-phosphate dehydrogenase [NAD(P)+] (Q3IIE0; physiological direction right-to-left; by sequence model)
- Pseudomonas aeruginosa (strain ATCC 15692 / DSM 22644 / CIP 104116 / JCM 14847 / LMG 12228 / 1C / PRS 101 / PAO1): gpsA, Glycerol-3-phosphate dehydrogenase [NAD(P)+] (Q9I3A8; physiological direction right-to-left; by sequence model)
- Pseudomonas aeruginosa (strain LESB58): gpsA, Glycerol-3-phosphate dehydrogenase [NAD(P)+] (B7UVA7; physiological direction right-to-left; by sequence model)
- Pseudomonas aeruginosa (strain UCBPP-PA14): gpsA, Glycerol-3-phosphate dehydrogenase [NAD(P)+] (Q02K99; physiological direction right-to-left; by sequence model)
- Pseudomonas entomophila (strain DSM 28517 / CCUG 61470 / CECT 7985 / L48): gpsA, Glycerol-3-phosphate dehydrogenase [NAD(P)+] (Q1I7N0; physiological direction right-to-left; by sequence model)
- Pseudomonas fluorescens (strain ATCC BAA-477 / NRRL B-23932 / Pf-5): gpsA, Glycerol-3-phosphate dehydrogenase [NAD(P)+] (Q4KFW6; physiological direction right-to-left; by sequence model)
- Pseudomonas fluorescens (strain Pf0-1): gpsA, Glycerol-3-phosphate dehydrogenase [NAD(P)+] (Q3K8F9; physiological direction right-to-left; by sequence model)
- Pseudomonas fluorescens (strain SBW25): gpsA, Glycerol-3-phosphate dehydrogenase [NAD(P)+] (C3K747; physiological direction right-to-left; by sequence model)
- Pseudomonas paraeruginosa (strain DSM 24068 / PA7) (Pseudomonas aeruginosa (strain PA7)): gpsA, Glycerol-3-phosphate dehydrogenase [NAD(P)+] (A6V7H8; physiological direction right-to-left; by sequence model)
- Pseudomonas putida (strain ATCC 47054 / DSM 6125 / CFBP 8728 / NCIMB 11950 / KT2440): gpsA, Glycerol-3-phosphate dehydrogenase [NAD(P)+] (Q88FC9; physiological direction right-to-left; by sequence model)
- Pseudomonas putida (strain ATCC 700007 / DSM 6899 / JCM 31910 / BCRC 17059 / LMG 24140 / F1): gpsA, Glycerol-3-phosphate dehydrogenase [NAD(P)+] (A5W144; physiological direction right-to-left; by sequence model)
- Pseudomonas putida (strain GB-1): gpsA, Glycerol-3-phosphate dehydrogenase [NAD(P)+] (B0KNV2; physiological direction right-to-left; by sequence model)
- Pseudomonas putida (strain W619): gpsA, Glycerol-3-phosphate dehydrogenase [NAD(P)+] (B1JAT7; physiological direction right-to-left; by sequence model)
- Pseudomonas savastanoi pv. phaseolicola (strain 1448A / Race 6) (Pseudomonas syringae pv. phaseolicola (strain 1448A / Race 6)): gpsA, Glycerol-3-phosphate dehydrogenase [NAD(P)+] (Q48K59; physiological direction right-to-left; by sequence model)
- Pseudomonas syringae pv. syringae (strain B728a): gpsA, Glycerol-3-phosphate dehydrogenase [NAD(P)+] (Q4ZUV7; physiological direction right-to-left; by sequence model)
- Pseudomonas syringae pv. tomato (strain ATCC BAA-871 / DC3000): gpsA, Glycerol-3-phosphate dehydrogenase [NAD(P)+] (Q883Y4; physiological direction right-to-left; by sequence model)
- Psychrobacter arcticus (strain DSM 17307 / VKM B-2377 / 273-4): gpsA, Glycerol-3-phosphate dehydrogenase [NAD(P)+] (Q4FS72; physiological direction right-to-left; by sequence model)
- Psychrobacter cryohalolentis (strain ATCC BAA-1226 / DSM 17306 / VKM B-2378 / K5): gpsA, Glycerol-3-phosphate dehydrogenase [NAD(P)+] (Q1QBS6; physiological direction right-to-left; by sequence model)
- Psychromonas ingrahamii (strain DSM 17664 / CCUG 51855 / 37): gpsA, Glycerol-3-phosphate dehydrogenase [NAD(P)+] (A1SZH9; physiological direction right-to-left; by sequence model)
- Pyricularia oryzae (strain 70-15 / ATCC MYA-4617 / FGSC 8958) (Rice blast fungus) (Magnaporthe oryzae): MGG_00067, Glycerol-3-phosphate dehydrogenase [NAD(+)] (P0CT11)
- Pyricularia oryzae (strain Y34) (Rice blast fungus) (Magnaporthe oryzae): OOU_Y34scaffold00217g6, Glycerol-3-phosphate dehydrogenase [NAD(+)] (L7IGD3)
- Ralstonia nicotianae (strain ATCC BAA-1114 / GMI1000) (Ralstonia solanacearum): gpsA, Glycerol-3-phosphate dehydrogenase [NAD(P)+] (Q8Y2H9; physiological direction right-to-left; by sequence model)
- Rattus norvegicus (Rat): Gpd1, Glycerol-3-phosphate dehydrogenase [NAD(+)], cytoplasmic (O35077; physiological direction left-to-right; by similarity)
- Rhizobium etli (strain ATCC 51251 / DSM 11541 / JCM 21823 / NBRC 15573 / CFN 42): gpsA, Glycerol-3-phosphate dehydrogenase [NAD(P)+] (Q2K3D8; physiological direction right-to-left; by sequence model)
- Rhizobium etli (strain CIAT 652): gpsA, Glycerol-3-phosphate dehydrogenase [NAD(P)+] (B3PQA3; physiological direction right-to-left; by sequence model)
- Rhizobium johnstonii (strain DSM 114642 / LMG 32736 / 3841) (Rhizobium leguminosarum bv. viciae): gpsA, Glycerol-3-phosphate dehydrogenase [NAD(P)+] (Q1MAQ9; physiological direction right-to-left; by sequence model)
- Rhizobium leguminosarum bv. trifolii (strain WSM2304): gpsA, Glycerol-3-phosphate dehydrogenase [NAD(P)+] (B5ZTC4; physiological direction right-to-left; by sequence model)
- Rhizobium meliloti (strain 1021) (Ensifer meliloti) (Sinorhizobium meliloti): gpsA, Glycerol-3-phosphate dehydrogenase [NAD(P)+] (Q9R9L6; physiological direction right-to-left; by sequence model)
- Rhodococcus jostii (strain RHA1): gpsA2, Glycerol-3-phosphate dehydrogenase [NAD(P)+] 2 (Q0S2F8; physiological direction right-to-left; by sequence model); gpsA1, Glycerol-3-phosphate dehydrogenase [NAD(P)+] 1 (Q0SE35; physiological direction right-to-left; by sequence model)
- Rhodopseudomonas palustris (strain ATCC BAA-98 / CGA009): gpsA, Glycerol-3-phosphate dehydrogenase [NAD(P)+] (P61746; physiological direction right-to-left; by sequence model)
- Rhodopseudomonas palustris (strain BisA53): gpsA, Glycerol-3-phosphate dehydrogenase [NAD(P)+] (Q07VK7; physiological direction right-to-left; by sequence model)
- Rhodopseudomonas palustris (strain BisB18): gpsA, Glycerol-3-phosphate dehydrogenase [NAD(P)+] (Q21DB2; physiological direction right-to-left; by sequence model)
- Rhodopseudomonas palustris (strain BisB5): gpsA, Glycerol-3-phosphate dehydrogenase [NAD(P)+] (Q13DY0; physiological direction right-to-left; by sequence model)
- Rhodopseudomonas palustris (strain HaA2): gpsA, Glycerol-3-phosphate dehydrogenase [NAD(P)+] (Q2J3D3; physiological direction right-to-left; by sequence model)
- Rhodopseudomonas palustris (strain TIE-1): gpsA, Glycerol-3-phosphate dehydrogenase [NAD(P)+] (B3Q866; physiological direction right-to-left; by sequence model)
- Rhodospirillum rubrum (strain ATCC 11170 / ATH 1.1.1 / DSM 467 / LMG 4362 / NCIMB 8255 / S1): gpsA, Glycerol-3-phosphate dehydrogenase [NAD(P)+] (Q2RND0; physiological direction right-to-left; by sequence model)
- Rickettsia africae (strain ESF-5): gpsA, Glycerol-3-phosphate dehydrogenase [NAD(P)+] (C3PNH2; physiological direction right-to-left; by sequence model)
- Rickettsia akari (strain Hartford): gpsA, Glycerol-3-phosphate dehydrogenase [NAD(P)+] (A8GNH3; physiological direction right-to-left; by sequence model)
- Rickettsia bellii (strain OSU 85-389): gpsA, Glycerol-3-phosphate dehydrogenase [NAD(P)+] (A8GUW7; physiological direction right-to-left; by sequence model)
- Rickettsia bellii (strain RML369-C): gpsA, Glycerol-3-phosphate dehydrogenase [NAD(P)+] (Q1RH58; physiological direction right-to-left; by sequence model)
- Rickettsia conorii (strain ATCC VR-613 / Malish 7): gpsA, Glycerol-3-phosphate dehydrogenase [NAD(P)+] (Q92I05; physiological direction right-to-left; by sequence model)
- Rickettsia felis (strain ATCC VR-1525 / URRWXCal2) (Rickettsia azadi): gpsA, Glycerol-3-phosphate dehydrogenase [NAD(P)+] (Q4ULP5; physiological direction right-to-left; by sequence model)
- Rickettsia massiliae (strain Mtu5): gpsA, Glycerol-3-phosphate dehydrogenase [NAD(P)+] (A8F1L7; physiological direction right-to-left; by sequence model)
- Rickettsia prowazekii (strain Madrid E): gpsA, Glycerol-3-phosphate dehydrogenase [NAD(P)+] (Q9ZDA0; physiological direction right-to-left; by sequence model)
- Rickettsia rickettsii (strain Iowa): gpsA, Glycerol-3-phosphate dehydrogenase [NAD(P)+] (B0BXL6; physiological direction right-to-left; by sequence model)
- Rickettsia rickettsii (strain Sheila Smith): gpsA, Glycerol-3-phosphate dehydrogenase [NAD(P)+] (A8GS50; physiological direction right-to-left; by sequence model)
- Rickettsia typhi (strain ATCC VR-144 / Wilmington): gpsA, Glycerol-3-phosphate dehydrogenase [NAD(P)+] (Q68WT6; physiological direction right-to-left; by sequence model)
- Roseobacter denitrificans (strain ATCC 33942 / OCh 114) (Erythrobacter sp. (strain OCh 114)) (Roseobacter denitrificans): gpsA, Glycerol-3-phosphate dehydrogenase [NAD(P)+] (Q16CW4; physiological direction right-to-left; by sequence model)
- Ruegeria pomeroyi (strain ATCC 700808 / DSM 15171 / DSS-3) (Silicibacter pomeroyi): gpsA, Glycerol-3-phosphate dehydrogenase [NAD(P)+] (Q5LLR6; physiological direction right-to-left; by sequence model)
- Ruegeria sp. (strain TM1040) (Silicibacter sp.): gpsA, Glycerol-3-phosphate dehydrogenase [NAD(P)+] (Q1GCQ4; physiological direction right-to-left; by sequence model)
- Ruthia magnifica subsp. Calyptogena magnifica: gpsA, Glycerol-3-phosphate dehydrogenase [NAD(P)+] (A1AXJ0; physiological direction right-to-left; by sequence model)
- Saccharomyces uvarum (Yeast) (Saccharomyces bayanus var. uvarum): GPD1, Glycerol-3-phosphate dehydrogenase [NAD(+)] 1 (Q6J5J3)
- Saccharophagus degradans (strain 2-40 / ATCC 43961 / DSM 17024): gpsA, Glycerol-3-phosphate dehydrogenase [NAD(P)+] (Q21IX1; physiological direction right-to-left; by sequence model)
- Salinibacter ruber (strain DSM 13855 / M31): gpsA2, Glycerol-3-phosphate dehydrogenase [NAD(P)+] 2 (Q2S2H6; physiological direction right-to-left; by sequence model); gpsA1, Glycerol-3-phosphate dehydrogenase [NAD(P)+] 1 (Q2S2I4; physiological direction right-to-left; by sequence model)
- Salmonella agona (strain SL483): gpsA, Glycerol-3-phosphate dehydrogenase [NAD(P)+] (B5EXB5; physiological direction right-to-left; by sequence model)
- Salmonella arizonae (strain ATCC BAA-731 / CDC346-86 / RSK2980): gpsA, Glycerol-3-phosphate dehydrogenase [NAD(P)+] (A9MKR6; physiological direction right-to-left; by sequence model)
- Salmonella choleraesuis (strain SC-B67): gpsA, Glycerol-3-phosphate dehydrogenase [NAD(P)+] (Q57ID3; physiological direction right-to-left; by sequence model)
- Salmonella dublin (strain CT_02021853): gpsA, Glycerol-3-phosphate dehydrogenase [NAD(P)+] (B5FLH8; physiological direction right-to-left; by sequence model)
- Salmonella enteritidis PT4 (strain P125109): gpsA, Glycerol-3-phosphate dehydrogenase [NAD(P)+] (B5R5D3; physiological direction right-to-left; by sequence model)
- Salmonella gallinarum (strain 287/91 / NCTC 13346): gpsA, Glycerol-3-phosphate dehydrogenase [NAD(P)+] (B5RGH8; physiological direction right-to-left; by sequence model)
- Salmonella heidelberg (strain SL476): gpsA, Glycerol-3-phosphate dehydrogenase [NAD(P)+] (B4T993; physiological direction right-to-left; by sequence model)
- Salmonella newport (strain SL254): gpsA, Glycerol-3-phosphate dehydrogenase [NAD(P)+] (B4SXB1; physiological direction right-to-left; by sequence model)
- Salmonella paratyphi A (strain AKU_12601): gpsA, Glycerol-3-phosphate dehydrogenase [NAD(P)+] (B5BHY3; physiological direction right-to-left; by sequence model)
- Salmonella paratyphi A (strain ATCC 9150 / SARB42): gpsA, Glycerol-3-phosphate dehydrogenase [NAD(P)+] (Q5PBZ6; physiological direction right-to-left; by sequence model)
- Salmonella paratyphi B (strain ATCC BAA-1250 / SPB7): gpsA, Glycerol-3-phosphate dehydrogenase [NAD(P)+] (A9MVK2; physiological direction right-to-left; by sequence model)
- Salmonella paratyphi C (strain RKS4594): gpsA, Glycerol-3-phosphate dehydrogenase [NAD(P)+] (C0Q1U2; physiological direction right-to-left; by sequence model)
- Salmonella schwarzengrund (strain CVM19633): gpsA, Glycerol-3-phosphate dehydrogenase [NAD(P)+] (B4TZV1; physiological direction right-to-left; by sequence model)
- Salmonella typhi: gpsA, Glycerol-3-phosphate dehydrogenase [NAD(P)+] (P0A1P3; physiological direction right-to-left; by sequence model)
- Salmonella typhimurium (strain LT2 / SGSC1412 / ATCC 700720): gpsA, Glycerol-3-phosphate dehydrogenase [NAD(P)+] (P0A1P2; physiological direction right-to-left; by sequence model)
- Schizosaccharomyces pombe (strain 972 / ATCC 24843) (Fission yeast): gpd1, Glycerol-3-phosphate dehydrogenase [NAD(+)] 1 (P21696; curator inference; PMID:8825100); gpd2, Glycerol-3-phosphate dehydrogenase [NAD(+)] 2 (Q09845)
- Serratia marcescens: gpsA, Glycerol-3-phosphate dehydrogenase [NAD(P)+] (Q8KRM1; physiological direction right-to-left; by sequence model)
- Serratia proteamaculans (strain 568): gpsA, Glycerol-3-phosphate dehydrogenase [NAD(P)+] (A8GLB8; physiological direction right-to-left; by sequence model)
- Shewanella amazonensis (strain ATCC BAA-1098 / SB2B): gpsA, Glycerol-3-phosphate dehydrogenase [NAD(P)+] (A1S1L9; physiological direction right-to-left; by sequence model)
- Shewanella baltica (strain OS155 / ATCC BAA-1091): gpsA, Glycerol-3-phosphate dehydrogenase [NAD(P)+] (A3DAM7; physiological direction right-to-left; by sequence model)
- Shewanella baltica (strain OS185): gpsA, Glycerol-3-phosphate dehydrogenase [NAD(P)+] (A6WHD0; physiological direction right-to-left; by sequence model)
- Shewanella baltica (strain OS195): gpsA, Glycerol-3-phosphate dehydrogenase [NAD(P)+] (A9KUC1; physiological direction right-to-left; by sequence model)
- Shewanella baltica (strain OS223): gpsA, Glycerol-3-phosphate dehydrogenase [NAD(P)+] (B8E3F7; physiological direction right-to-left; by sequence model)
- Shewanella denitrificans (strain OS217 / ATCC BAA-1090 / DSM 15013): gpsA, Glycerol-3-phosphate dehydrogenase [NAD(P)+] (Q12HV8; physiological direction right-to-left; by sequence model)
